Curated chemical-gene interactions, Comparative Toxicogenomics Database
Organism: Homo sapiens

The compound results in increased methylation of gene:
- ABCA2, ABCB9, ABCC4, ABCF3, ABHD14A, ABHD18, ABHD2, ABHD6, ACO1, ACTMAP, ACTN1, ADAMTSL4, ADISSP, ADORA2B, ADRM1, ADSL, AGO2, AGXT, AIFM3, AK1, AK4, AKTIP, ALDH1B1, ALDOA, ALOXE3, ALX4, AMER1, AMZ2, ANGPT4, ANP32A, ANTKMT, AP1M1, AP2A2, AP3B2, AP3D1, AP4M1, APBB3, APEH, APLP2, AQP6, ARAF, ARFIP1, ARHGAP45, ARHGAP5, ARHGEF10L, ARHGEF16, ARHGEF17, ARID1A, ARPC5, ARPC5L, ARRDC2, ARSA, ART5, ASB6, ASL, ATG101, ATM, ATP11B, ATP12A, ATP1A1, ATP2A3, ATP2B3, ATP4B, ATP5IF1, ATP6V0A2, ATP8B2, ATRX, AUP1, AXIN1, AZGP1, B3GAT2, B4GALNT3, B4GALT1, B4GALT4, BAIAP3, BANP, BCAP31, BCAR1, BCL2L12, BCL2L13, BCL3, BCL7A, BCL7C, BET1L, BGN, BMS1, BNIP3, BORCS6, BPI, BPIFB2, BRD2, BRF1, BRI3, BUD23, BZW1, BZW2, C10orf95, C19orf48P, C1orf159, C1orf174, C2CD2L, C3orf22, CACNA1G, CACNG4, CAMK2N2, CAMTA2, CANX, CAPN10, CAPN15, CARD9, CASKIN2, CBX3, CCDC106, CCDC107, CCDC142, CCDC22, CCDC28B, CCDC57, CCNA1, CCNE2, CCNG1, CD151, CD2BP2, CD44, CD5, CD58, CDC20, CDC37, CDC42EP1, CDC7, CDCA4, CDCA8, CDCP1, CDH24, CDH5, CDH8, CDK4, CDKN1A, CDKN1C, CEACAM5, CEBPE, CELF6, CENPX, CEP57, CEP68, CES2, CFAP298, CHD4, CHRD, CHRND (PMID 22964155)
- CHST2, CHTOP, CINP, CIRBP, CITED4, CKB, CKS2, CLCN6, CLDN6, CMTR1, CNDP2, CNFN, CNN2, CNNM2, CNNM3, CNP, COA8, COL23A1, COL4A3, COPB2, COX14, COX8A, CPEB2, CPLX2, CPNE2, CPNE7, CPNE8, CRAT, CRHR1, CRIP2, CRISPLD2, CSNK2A2, CSTB, CTDSP1, CTNS, CTSZ, CUX2, CYB561, CYBA, CYP2S1, CYP4F11, CYSTM1, DALRD3, DAXX, DBN1, DCXR, DDA1, DDB1, DDIAS, DDR1, DDX17, DDX39A, DEDD2, DEPP1, DEXI, DGAT1, DGCR8, DGKE, DHH, DHRS1, DHX40, DIDO1, DIPK1B, DMTN, DNAAF2, DNAJA2, DNAJB1, DNAJB2, DNM2, DOCK4, DOHH, DOK1, DOK4, DOLPP1, DPH2, DPP7, DSN1, DUSP1, DUSP18, DUSP3, DUSP7, DYRK2, EDC4, EDF1, EDN3, EEF2K, EFHD2, EFNA1, EFNA2, EGLN3, EGR1, EHD1, EHD2, EIF2AK2, EIF3K, EIF5A, ELK3, ELL, ELOVL1, EMSY, ENO1, ENO3, ENTREP3, EOLA1, EPAS1, EPHA10, ERGIC3, ERI1, ERLIN2, ERP29, ESRRA, ESYT1, EXOSC4, F3, FAAP20, FAHD2B, FAIM, SIRAL2, FAM124A, FAM167A, SACK1A, FANCE, FARP2, FASN, FASTK, FBN3, FBXL14, FBXO3, FBXO32, FBXO5, FBXW5, FCHSD2, FCN2, FECH, FEN1, FERMT2, FGF1, FGF17, FGF22, FGFR3, FHL3, FIBCD1, FKBP2, FLII, FLOT2, FLT3LG, FNDC11, FNTA, FOXD4L4, FOXI1 (PMID 22964155)
- FOXM1, FOXO3, FSCN1, FUOM, FUS, FYN, G3BP1, GABBR2, GALNS, GALNT18, GALT, GAS2L1, GAS6, GATA5, GATA6, GATD1, GBA2, GCAT, GCFC2, GCH1, GCNT2, GFOD2, GFUS, GIT1, GJB4, GLI4, GLRX3, GLYR1, GMDS, GMIP, GMPPB, GNAO1, GNB1, GNL3L, GNPNAT1, GPC1, GPR35, GPRC5B, GPSM3, GPT2, GSE1, GSTM3, GSTM4, GTF2F1, GTF3C1, H3C1, HACD1, HAGH, HCFC2, HDAC3, HDDC3, HELZ, HEMK1, HENMT1, HES4, HES6, HEYL, HHATL, HHEX, HMBS, HMGN2, HNF1B, HNRNPH1, HNRNPL, HOXA13, HS3ST3B1, HSD11B1L, HSPB1, HYOU1, ICAM2, IDH3G, IFRD2, IFT27, IGF2BP1, IGHG1, IGSF9, IKBIP, IL12A, ILF3, INF2, INKA1, INPP5B, INPP5E, INS, INSRR, INTS11, IQGAP2, IQSEC1, IRS2, ISCA1, ISCU, ITGA11, ITGB2, ITPKA, ITPR2, JAKMIP3, JPT2, JTB, JUNB, JUND, KCNA1, KCNA2, KCNK1, KCNK5, KCTD15, KDELR1, KDELR3, KDM3A, KDM4B, KHSRP, KIAA1191, KIF1C, KISS1, KIT, KLC2, KLF15, KLF16, KLK5, KLK8, KMT2A, KNDC1, KRI1, KRT14, KRT17, KRT78, LBHD1, LCMT2, LDB3, LHX5, LIG1, LILRA3, LILRA4, LINC00313, LINC01547, LMNA, LOXL2, LPIN2, LRR1, LRRC8D, LSM4, LSM7, LSP1, LSS, LTF, LTK, LY6D, LYN, MAFF, MAGED4, MAN1B1 (PMID 22964155)
- MAP2K7, MAP3K11, MAPK11, MAPKAPK3, MCF2L, MDK, MED26, MED27, MEDAG, MEPCE, MEX3B, MFSD8, MGAT5B, MGMT, MIDEAS, MIEF2, MIF, MIR22HG, MLEC, MLF2, MMP15, MN1, MOB3B, MON1B, MOXD1, MPP2, MRAP2, MRPL20, MRPL23, MRPS34, MTARC1, MTERF3, MUS81, MVD, MX2, MXD1, MXD3, MXD4, MYD88, MYEOV, MYH10, MYLK3, MYO9A, NAA80, NACC2, NAGPA, NAPA, NAT10, NBL1, NCKIPSD, NDRG2, NDUFAF3, NDUFB10, NEUROG3, NFATC3, NFKB2, NFYA, NIFK, NINJ1, NIPA2, NIT1, NKX2-2, NNAT, NOA1, NOC4L, NOP2, NPAS1, NPR2, NR2C2, NR5A1, NR6A1, NRXN2, NSUN5, NTNG2, NTSR1, NUDT14, NUDT22, NUTF2, NXPH3, OPN4, ORAI3, OTOF, OTOP2, OVCA2, OXCT2, PACSIN2, PADI1, PAEP, PAF1, PAFAH1B3, PAICS, PAN3, PAOX, PAPOLA, PAPOLG, PARP16, PBX2, PCBP4, PCDH1, PCDH12, PCDH7, PCMT1, PCNA, PCSK4, PCSK5, PDCD5, PDIA5, PDLIM7, PDP2, PEDS1, PEG10, PELI2, PFKP, PGLYRP2, PHETA1, PHKA2, PHLDA1, PHLDA2, PHOSPHO1, PHPT1, PIAS3, PICK1, PID1, PIDD1, PIGQ, PIK3R2, PIM2, PIN1, PISD, PITX3, PLCB1, PLEKHG2, PLEKHJ1, PLK1, PLP2, PLPPR2, PNPLA7, POGLUT2, POLD4, POLE, POLG, POLR2F, POLR2L, POU2F2, POU3F1, POU4F2, PPARA, PPFIA3, PPM1J, PPP1R15A (PMID 22964155)
- PPP2CA, PPP2CB, PPP2R5B, PPP2R5D, PPP4C, PPP4R2, PPP5C, PQBP1, PRDM10, PRKCZ, PRMT1, PROKR2, PRR3, PSD, PSMB2, PSMC4, PSMD3, PTBP1, PTCH1, PTEN, PTMA, PUS1, PXYLP1, PYGB, PYROXD2, QPCTL, QRICH1, RAB1A, RAB3IL1, RAB5A, RAC2, RACK1, RALA, RAP2A, RAP2B, RASSF1, RASSF5, RAX, RBM15B, RBM38, RCOR2, RECQL4, REEP5, REV3L, RFK, RFX3, RGL2, RGS10, RGS19, RGS3, RHOQ, RILP, RING1, RNF139, RNF181, RNF207, RNF32-DT, RNF4, RNF44, RPL12, RPL8, RPP25, RPS16, RPS2, RPS5, RRBP1, RSPO1, RTEL1, RTN4RL2, RUNX3, RXRB, S100A7, S1PR2, SACM1L, SAMD12, SAMD14, SAMD4A, SAMHD1, SBNO2, SCAMP1, SCARB1, SCD5, SCUBE3, SEC14L3, SEMA3B, SEMA4C, SEMA7A, SERPINA1, SETD3, SF3A1, SFXN5, SGMS1, SH2B3, SH3BP1, SH3GL1, SHANK1, SHB, SHISA5, SIGLEC10, SIN3A, SIRT3, SKIL, SLC10A3, SLC12A7, SLC16A13, SLC19A1, SLC22A8, SLC25A29, SLC25A47, SLC27A3, SLC29A4, SLC2A4RG, SLC31A1, SLC35E4, SLC38A1, SLC38A6, SLC40A1, SLC46A2, SLC4A2, SLC67A1, SLC6A9, SLCO2A1, SLCO4A1, SMARCE1, SMG7, SMPD4, SNAI1, SNAPC2, SNCG, SORD, SOX12, SP1, SP4, SPAG7, SPATA2L, SPATC1L, SPHK1, SPSB2, SPTBN4, SQSTM1, SRF, SRMS, SRRM1, SRRM2, SRRT, SSBP3, SSR2, SSTR4, ST3GAL2, ST3GAL4 (PMID 22964155)
- STAG1, STEAP3, STIP1, STRBP, STUB1, STX10, STX1A, SUOX, SUV39H1, SYNC, SYNDIG1, SYT8, TAB1, TAF6, TAX1BP3, TBC1D10B, TBC1D14, TCF7, TCFL5, TCIRG1, TDP1, TEAD2, TECR, TEDC1, TENT5C, TESK1, TEX13B, TFIP11, TGIF2, TGM2, TIMM8B, TIMP2, TINF2, TKT, TLR8, TM2D3, TM9SF1, TMC2, TMCC2, TMEM141, TMEM147, TMEM176B, TMEM256, TMEM268, TMEM38A, TMEM38B, TMEM61, TMEM80, TMEM98, TMPRSS2, TMSB10, TNFAIP1, TNFRSF12A, TNFRSF25, TNNT2, TOMM40, TOR3A, TP53AIP1, TP53I11, TP73, TPRG1L, TPSAB1, TRA2A, TRAF7, TRAPPC3, TREX1, TRIM28, TRIM3, TRIM59, TRIP11, TRIP13, TRIR, TRMT1, TRMT112, TRMT2B, TRPM4, TRPM5, TRPV3, TRRAP, TSC22D2, TSNARE1, TSPEAR, TSSC4, TTC16, TTC19, TTL, TTLL12, TTPAL, TUB, TUBA4A, TUT1, TXNDC17, U2AF1L4, UBE2B, UBE2D2, UBE2Q1, UBE2S, UBE2Z, UBL4A, UCHL5, ULBP2, UNC45A, UNC5C, UNG, UPF1, UROC1, UROD, USB1, UTP18, UVRAG, VAMP2, VARS1, VASN, VHL, VIM, VPREB1, VPS18, VPS26B, VPS35, VSX2, VWC2, WDFY2, WDR3, WDR45B, WDR6, WDR7, WDR83, WDR83OS, WDTC1, WEE1, WFDC1, WFDC2, WIPI2, WNT10A, WRAP53, WWC2-AS2, XK, XKR8, YIF1A, YJU2B, YWHAE, ZC3H10, ZCCHC17, ZDHHC24, ZDHHC8BP, ZFAND2A, ZFAND6, ZFPM1, ZGPAT, ZHX1 (PMID 22964155)
- ZMYM5, ZNF124, ZNF180, ZNF263, ZNF324, ZNF367, ZNF436-AS1, ZNF526, ZNF540, ZNF576, ZNF579, ZNF646, ZNF652, ZNF687, ZNF688, ZNF696, ZNF7, ZNF703, ZNF785 (PMID 22964155)

The compound results in decreased methylation of gene:
- ADAM22, ADCY9, ALDH3B1, ANKLE1, AQP12A, AQP7, C19orf33, CDH7, CDRT15P3, CLIP2, CNKSR2, CYP4F2, CYP4X1, DPYS, DUOXA1, E2F4, FBXO2, FZR1, GALK1, GPI, GPSM1, H2AC18, HCN4, ICAM5, KCNJ15, KCTD8, KIF12, KLK15, LANCL3, LGALS4, LINC01140, LINC02908, LOXL1, LYPD2, MEGF8, NET1, NKG7, NUP188, PABPC3, PAX6, PHACTR3, PILRA, PLD4, PLXDC1, PPM1F, PRKD2, PRR22, PRSS27, PRSS38, RANBP1, RAP1GAP, RASL12, RBM34, RGS17, SEMA3G, SLFNL1, SNCB, TNFAIP2, TNFRSF10C, TUBB4A, UBE2L3, UTP14A, VASH1, WSB2, ZIM2, ZNF454 (PMID 22964155)

The compound results in increased expression of mRNA:
- ABCG1, ARRDC3, ASNS, CCNG2, CD84, CRIM1, DNAJB1, DNAJB4, ZBED8, GPT2, HSPA1B, HSPA6, KLHL24, NQO1, PDCD4, SLC7A11, SRXN1, TM6SF1, VLDLR (PMID 24356939)
- BAX, CASP3, CASP8, CASP9, CFLAR, CYCS, FAS, TNFRSF1A, TP53, TRAF2 (PMID 27920530)
- FBXO30, GCLC, GCLM, GCNT3, GPAT3, LIF, RRAS2, SQSTM1 (PMID 26198647)
- CYP2C19, CYP2D6, CYP3A4, CYP3A5 (PMID 16757081)
- IL1B, PDGFA, TGFB1, TNF (PMID 30978295)
- CALR, TGFB3 (PMID 16758764)
- CYP1A1, CYP1A2 (PMID 21784029)

The compound results in decreased expression of mRNA:
- BCL2, BIRC5, FADD, FASLG, TNFRSF10A (PMID 27920530)
- CX3CR1, GPR17, HSPA5, PRXL2B, ZNF628 (PMID 24356939)
- CXCL8, IFNG, IL4 (PMID 19589100)
- ERCC5, RRM1 (PMID 16539210)

The compound results in increased activity of protein:
- ESR1, NR1I2, PPARG (PMID 28728110)
- CASP3, CASP9 (PMID 27920530)
- ABCB1 (PMID 16221533)
- HSF1 (PMID 34170685)
- NR1I3 (PMID 28927721)

The compound binds to protein:
- DDC, GAD1, GAD2, HDC (PMID 35151785)
- ALB (PMID 29301411)
- BCHE (PMID 20229498)
- ESR1 (PMID 33872936)

The compound results in decreased activity of protein:
- ABCB1 (PMID 21783720)
- ACHE (PMID 19948211)
- BCHE (PMID 21983245)
- ESR1 (PMID 22562034)
- PARK7 (PMID 36842454)

The compound results in increased expression of protein:
- CYP1A1, CYP1A2 (PMID 21784029)
- ABCB1 (PMID 16221533)
- TNF (PMID 30978295)

The compound metabolite results in decreased activity of protein:
- ACHE (PMID 19948211)

The compound results in increased methylation of promoter:
- CYP3A4 (PMID 35331105)

The compound results in decreased secretion of protein:
- INS (PMID 27920530)

The compound results in decreased secretion of protein alternative form:
- INS (PMID 27920530)

The compound results in decreased expression of protein modified form:
- MAPK1 (PMID 20338157)

The compound affects the expression of mRNA:
- TNF (PMID 19589100)

Interactions in context:
- ABCB1 protein results in decreased susceptibility to the compound (PMID 21127835)
- ABCB1 protein results in increased export of the compound (PMID 16221533)
- Cyclosporine inhibits the reaction [ABCB1 protein results in increased export of the compound] (PMID 16221533)
- Deoxyglucose inhibits the reaction [ABCB1 protein results in increased export of the compound] (PMID 16221533)
- the compound affects the reaction [ABCB1 protein results in increased transport of Digoxin] (PMID 16221533)
- the compound affects the reaction [ABCB1 protein results in increased transport of Vinblastine] (PMID 16221533)
- the compound inhibits the reaction [ABCB1 protein results in increased transport of calcein AM] (PMID 21783720)
- the compound promotes the reaction [Endosulfan inhibits the reaction [ABCB1 protein results in increased transport of calcein AM]] (PMID 21783720)
- the compound promotes the reaction [Endosulfan results in decreased activity of ABCB1 protein] (PMID 21783720)
- the compound promotes the reaction [phosalone inhibits the reaction [ABCB1 protein results in increased transport of calcein AM]] (PMID 21783720)
- the compound promotes the reaction [phosalone results in decreased activity of ABCB1 protein] (PMID 21783720)
- the compound promotes the reaction [propiconazole inhibits the reaction [ABCB1 protein results in increased transport of calcein AM]] (PMID 21783720)
- the compound promotes the reaction [propiconazole results in decreased activity of ABCB1 protein] (PMID 21783720)
- the compound promotes the reaction [Verapamil inhibits the reaction [ABCB1 protein results in increased transport of calcein AM]] (PMID 21783720)
- the compound promotes the reaction [Verapamil results in decreased activity of ABCB1 protein] (PMID 21783720)
- Sodium Azide inhibits the reaction [ABCB1 protein results in increased export of the compound] (PMID 16221533)
- valspodar inhibits the reaction [ABCB1 protein results in increased export of the compound] (PMID 16221533)
- [[Chlorine co-treated with the compound] results in increased abundance of diazoxon] which results in decreased activity of ACHE protein (PMID 34374289)
- Obidoxime Chloride inhibits the reaction [the compound results in decreased activity of ACHE protein] (PMID 21983245)
- Oximes analog inhibits the reaction [the compound results in decreased activity of ACHE protein] (PMID 21983245)
- PON1 protein polymorphism inhibits the reaction [the compound results in decreased activity of ACHE protein] (PMID 31981688)
- pralidoxime inhibits the reaction [the compound results in decreased activity of ACHE protein] (PMID 21983245)
- [Maneb co-treated with mancozeb co-treated with iprodione co-treated with enilconazole co-treated with Chlorpyrifos co-treated with the compound co-treated with Dimethoate] results in decreased expression of ALDH2 mRNA (PMID 34830855)
- [Maneb co-treated with mancozeb co-treated with iprodione co-treated with enilconazole co-treated with Chlorpyrifos co-treated with the compound co-treated with Dimethoate] results in decreased expression of and results in decreased activity of ALDH2 protein (PMID 34830855)
- the compound inhibits the reaction [Dihydrotestosterone results in increased activity of AR protein] (PMID 28728110)
- Magnesium Oxide analog inhibits the reaction [the compound results in increased expression of BAX mRNA] (PMID 27920530)
- [Selenium analog co-treated with Magnesium Oxide analog] inhibits the reaction [the compound results in increased expression of BAX mRNA] (PMID 27920530)
- Selenium analog inhibits the reaction [the compound results in increased expression of BAX mRNA] (PMID 27920530)
- [Chlorpyrifos co-treated with the compound] results in decreased activity of BCHE protein (PMID 23123253)
- the compound analog binds to and results in decreased activity of BCHE protein (PMID 20229498)
- Magnesium Oxide analog inhibits the reaction [the compound results in decreased expression of BCL2 mRNA] (PMID 27920530)
- [Selenium analog co-treated with Magnesium Oxide analog] inhibits the reaction [the compound results in decreased expression of BCL2 mRNA] (PMID 27920530)
- Selenium analog inhibits the reaction [the compound results in decreased expression of BCL2 mRNA] (PMID 27920530)
- Magnesium Oxide analog inhibits the reaction [the compound results in decreased expression of BIRC5 mRNA] (PMID 27920530)
- [Selenium analog co-treated with Magnesium Oxide analog] inhibits the reaction [the compound results in decreased expression of BIRC5 mRNA] (PMID 27920530)
- Selenium analog inhibits the reaction [the compound results in decreased expression of BIRC5 mRNA] (PMID 27920530)
- Magnesium Oxide analog inhibits the reaction [the compound results in increased activity of CASP3 protein] (PMID 27920530)
- Magnesium Oxide analog inhibits the reaction [the compound results in increased expression of CASP3 mRNA] (PMID 27920530)
- [Selenium analog co-treated with Magnesium Oxide analog] inhibits the reaction [the compound results in increased expression of CASP3 mRNA] (PMID 27920530)
- Magnesium Oxide analog inhibits the reaction [the compound results in increased expression of CASP8 mRNA] (PMID 27920530)
- Selenium analog inhibits the reaction [the compound results in increased expression of CASP8 mRNA] (PMID 27920530)
- Magnesium Oxide analog inhibits the reaction [the compound results in increased activity of CASP9 protein] (PMID 27920530)
- Magnesium Oxide analog inhibits the reaction [the compound results in increased expression of CASP9 mRNA] (PMID 27920530)
- Selenium analog inhibits the reaction [Magnesium Oxide analog inhibits the reaction [the compound results in increased expression of CASP9 mRNA]] (PMID 27920530)
- Magnesium Oxide analog inhibits the reaction [the compound results in increased expression of CFLAR mRNA] (PMID 27920530)
- [Selenium analog co-treated with Magnesium Oxide analog] inhibits the reaction [the compound results in increased expression of CFLAR mRNA] (PMID 27920530)
- Selenium analog promotes the reaction [the compound results in increased expression of CFLAR mRNA] (PMID 27920530)
- [TNF protein co-treated with the compound] results in decreased expression of CXCL8 mRNA (PMID 19589100)
- Magnesium Oxide analog inhibits the reaction [the compound results in increased expression of CYCS mRNA] (PMID 27920530)
- [Selenium analog co-treated with Magnesium Oxide analog] inhibits the reaction [the compound results in increased expression of CYCS mRNA] (PMID 27920530)
- CYP1A2 protein affects the metabolism of the compound (PMID 15557345, 15764407)
- CYP1A2 protein results in decreased sulfation of and results in increased activity of the compound (PMID 15764407)
- CYP1A2 protein results in increased metabolism of and results in increased activity of the compound (PMID 11708902)
- CYP2B6 protein affects the metabolism of the compound (PMID 15557345, 15764407)
- CYP2B6 protein results in decreased sulfation of and results in increased activity of the compound (PMID 15764407)
- CYP2C19 protein affects the metabolism of the compound (PMID 15764407)
- CYP2C19 protein results in decreased sulfation of and results in increased activity of the compound (PMID 15764407)
- CYP2C19 protein results in increased metabolism of and results in increased activity of the compound (PMID 11708902)
- CYP2C9 protein results in increased metabolism of and results in increased activity of the compound (PMID 11708902)
- CYP3A4 protein affects the metabolism of the compound (PMID 15764407)
- CYP3A4 protein results in decreased sulfation of and results in increased activity of the compound (PMID 15764407)
- CYP3A4 protein results in increased metabolism of and results in increased activity of the compound (PMID 11708902)
- the compound binds to [DDC protein binds to Pyridoxal Phosphate] (PMID 35151785)
- Magnesium Oxide promotes the reaction [the compound results in decreased expression of FADD mRNA] (PMID 27920530)
- [Selenium analog co-treated with Magnesium Oxide analog] promotes the reaction [the compound results in decreased expression of FADD mRNA] (PMID 27920530)
- Selenium analog inhibits the reaction [the compound results in decreased expression of FADD mRNA] (PMID 27920530)
- Magnesium Oxide analog inhibits the reaction [the compound results in increased expression of FAS mRNA] (PMID 27920530)
- [Selenium analog co-treated with Magnesium Oxide analog] inhibits the reaction [the compound results in increased expression of FAS mRNA] (PMID 27920530)
- Selenium analog inhibits the reaction [the compound results in increased expression of FAS mRNA] (PMID 27920530)
- [Selenium analog co-treated with Magnesium Oxide analog] promotes the reaction [the compound results in decreased expression of FASLG mRNA] (PMID 27920530)
- the compound binds to [GAD1 protein binds to Pyridoxal Phosphate] (PMID 35151785)
- the compound binds to [GAD2 protein binds to Pyridoxal Phosphate] (PMID 35151785)
- [Maneb co-treated with mancozeb co-treated with iprodione co-treated with enilconazole co-treated with Chlorpyrifos co-treated with the compound co-treated with Dimethoate] results in increased expression of H2AX protein (PMID 34830855)
- the compound binds to [HDC protein binds to Pyridoxal Phosphate] (PMID 35151785)
- Magnesium Oxide analog inhibits the reaction [the compound results in decreased secretion of INS protein] (PMID 27920530)
- Magnesium Oxide analog inhibits the reaction [the compound results in decreased secretion of INS protein alternative form] (PMID 27920530)
- [Selenium analog co-treated with Magnesium Oxide analog] inhibits the reaction [the compound results in decreased secretion of INS protein] (PMID 27920530)
- [Selenium analog co-treated with Magnesium Oxide analog] inhibits the reaction [the compound results in decreased secretion of INS protein alternative form] (PMID 27920530)
- Selenium analog inhibits the reaction [the compound results in decreased secretion of INS protein] (PMID 27920530)
- Selenium analog inhibits the reaction [the compound results in decreased secretion of INS protein alternative form] (PMID 27920530)
- [[[Environmental Pollutants results in increased abundance of Insecticides] which results in increased abundance of the compound] which results in increased abundance of 2-isopropyl-6-methyl-4-pyrimidinol] which results in decreased methylation of KISS1 gene (PMID 36657687)
- PON1 gene polymorphism affects the susceptibility to the compound (PMID 11888590, 19907334)
- PON1 protein affects the metabolism of the compound (PMID 16002382, 16027737)
- PON1 protein affects the susceptibility to the compound (PMID 15864126)
- PON1 protein polymorphism affects the susceptibility to the compound (PMID 31981688)
- PON1 protein results in increased hydrolysis of the compound (PMID 16331452)
- TNF protein affects the reaction [the compound affects the expression of TNF mRNA] (PMID 19589100, 19589100)
- Magnesium Oxide analog promotes the reaction [the compound results in decreased expression of TNFRSF10A mRNA] (PMID 27920530)
- Selenium analog inhibits the reaction [the compound results in decreased expression of TNFRSF10A mRNA] (PMID 27920530)
- Magnesium Oxide analog inhibits the reaction [the compound results in increased expression of TNFRSF1A mRNA] (PMID 27920530)
- [Selenium analog co-treated with Magnesium Oxide analog] inhibits the reaction [the compound results in increased expression of TNFRSF1A mRNA] (PMID 27920530)
- Selenium analog inhibits the reaction [the compound results in increased expression of TNFRSF1A mRNA] (PMID 27920530)
- Magnesium Oxide analog inhibits the reaction [the compound results in increased expression of TP53 mRNA] (PMID 27920530)
- [Selenium analog co-treated with Magnesium Oxide analog] inhibits the reaction [the compound results in increased expression of TP53 mRNA] (PMID 27920530)
- Magnesium Oxide analog inhibits the reaction [the compound results in increased expression of TRAF2 mRNA] (PMID 27920530)
- Selenium analog inhibits the reaction [the compound results in increased expression of TRAF2 mRNA] (PMID 27920530)

Effects on cell and tissue processes:
- [Maneb co-treated with mancozeb co-treated with iprodione co-treated with enilconazole co-treated with Chlorpyrifos co-treated with the compound co-treated with Dimethoate] affects acetaldehyde metabolic process, in Bone Marrow, Mesenchymal Stem Cells, Cells, Cultured (PMID 34830855)
- [[Maneb co-treated with mancozeb co-treated with iprodione co-treated with enilconazole co-treated with Chlorpyrifos co-treated with the compound co-treated with Dimethoate] affects acetaldehyde metabolic process] which results in increased abundance of Acetaldehyde, in Bone Marrow, Mesenchymal Stem Cells, Cells, Cultured (PMID 34830855)
- PON1 protein polymorphism affects the reaction [the compound results in increased apoptotic chromosome condensation], in Hippocampus, Neurons (PMID 31981688)
- the compound results in increased apoptotic process, in Pancreas, Cell Line, Tumor (PMID 27920530)
- Magnesium Oxide analog inhibits the reaction [the compound results in increased apoptotic process], in Pancreas, Cell Line, Tumor (PMID 27920530)
- [Selenium analog co-treated with Magnesium Oxide analog] inhibits the reaction [the compound results in increased apoptotic process], in Pancreas, Cell Line, Tumor (PMID 27920530)
- Selenium analog inhibits the reaction [the compound results in increased apoptotic process], in Pancreas, Cell Line, Tumor (PMID 27920530)
- the compound results in decreased calcium ion import, in Neurons, Cell Line, Tumor (PMID 36347328)
- the compound results in increased cell population proliferation, in Lung, Cell Line, Tumor (PMID 19589100)
- [Maneb co-treated with mancozeb co-treated with iprodione co-treated with enilconazole co-treated with Chlorpyrifos co-treated with the compound co-treated with Dimethoate] results in decreased cell population proliferation, in Bone Marrow, Mesenchymal Stem Cells, Cells, Cultured (PMID 34830855)
- the compound results in increased cellular response to DNA damage stimulus, in Hep G2 Cells (PMID 26198647)
- [Maneb co-treated with mancozeb co-treated with iprodione co-treated with enilconazole co-treated with Chlorpyrifos co-treated with the compound co-treated with Dimethoate] results in increased cellular senescence, in Bone Marrow, Mesenchymal Stem Cells, Cells, Cultured (PMID 34830855)
- [Maneb co-treated with mancozeb co-treated with iprodione co-treated with enilconazole co-treated with Chlorpyrifos co-treated with the compound co-treated with Dimethoate] results in increased DNA catabolic process, endonucleolytic, in Bone Marrow, Mesenchymal Stem Cells, Cells, Cultured (PMID 34830855)
- [[Maneb co-treated with mancozeb co-treated with iprodione co-treated with enilconazole co-treated with Chlorpyrifos co-treated with the compound co-treated with Dimethoate] results in increased DNA catabolic process, endonucleolytic] which results in increased expression of H2AX protein, in Bone Marrow, Mesenchymal Stem Cells, Cells, Cultured (PMID 34830855)
- the compound results in increased negative regulation of mitotic cell cycle, in Hep G2 Cells (PMID 26198647)
- [sodium arsenite affects organophosphate metabolic process] which results in decreased abundance of the compound, in Hep G2 Cells (PMID 38734222)
- the compound results in increased positive regulation of NF-kappaB transcription factor activity, in Macrophages, Cell Line, Tumor (PMID 30978295)
- the compound results in increased reactive oxygen species biosynthetic process, in Hep G2 Cells (PMID 26198647)
- the compound affects regulation of mitochondrial membrane potential, in Pancreas, Cell Line, Tumor (PMID 27920530)
- PON1 protein polymorphism affects the reaction [the compound results in decreased respiratory system process], in Lung (PMID 31981688)
- [PON1 protein polymorphism affects response to organophosphorus] which affects the susceptibility to the compound, in Body Regions (PMID 31981688)
- PON1 protein polymorphism affects the reaction [the compound results in increased saliva secretion], in Mouth (PMID 31981688)
- the compound affects telomere maintenance, in Blood (PMID 25018261)

Compound: Diazinon (MeSH D003976)
